Text mining of the figure suggests these Homo sapiens genes: TGFB1, RGMA, SMAD2, SMAD3, SMAD4, GFAP
Text mining of the figure suggests these Mus musculus genes: Tgfb1, Rgma, Smad2, Smad3, Smad4, Gfap

Caption: Proposed model of RGMa regulation of TGFβ1/Smad2/3 signaling in astrocytes. By binding to a complex of its cell surface type II receptor (RII) and type I receptor activin-like kinase 5 (ALK5), TGFβ1 activate ALK5, leading to RGMa expression. RGMa forms a complex with ALK5 and Smad2/3 to facilitate ALK5-Smad2/3 interaction, promoting phosphorylation of Smad2/3. By regulating TGFβ1/Smad2/3 pathway, RGMa mediates astrocyte reactive astrogliosis and glial scar formation
Paper: RGMa mediates reactive astrogliosis and glial scar formation through TGFβ1/Smad2/3 signaling after stroke. Rongrong Zhang, et al. Cell Death Differ. 2018 Aug;25(8):1503-1516. PMC6113216, F7
Pathway figure: RGMa regulation of TGFB1/Smad2/3 signaling in astrocytes
